# Ub:E1 (UBA1 substrate)
Type: complex
Organism: Homo sapiens
Identifier: SIGNOR-C495
Members: UBA1, Ubiquitin

Targets:
1. Ub:E1 (UBA1 substrate) (complex) up-regulates the activity of BIRC6 by ubiquitination. PMID 34199813
2. Ub:E1 (UBA1 substrate) (complex) up-regulates the activity of E2 conjugating enzyme (protein family) by ubiquitination. PMID 34199813
3. Ub:E1 (UBA1 substrate) (complex) up-regulates the activity of UBE2A by ubiquitination. PMID 34199813
4. Ub:E1 (UBA1 substrate) (complex) up-regulates the activity of UBE2B by ubiquitination. PMID 34199813
5. Ub:E1 (UBA1 substrate) (complex) up-regulates the activity of UBE2C by ubiquitination. PMID 34199813
6. Ub:E1 (UBA1 substrate) (complex) up-regulates the activity of UBE2D1 by ubiquitination. PMID 34199813
7. Ub:E1 (UBA1 substrate) (complex) up-regulates the activity of UBE2D2 by ubiquitination. PMID 34199813
8. Ub:E1 (UBA1 substrate) (complex) up-regulates the activity of UBE2D3 by ubiquitination. PMID 34199813
9. Ub:E1 (UBA1 substrate) (complex) up-regulates the activity of UBE2D4 by ubiquitination. PMID 34199813
10. Ub:E1 (UBA1 substrate) (complex) up-regulates the activity of UBE2E1 by ubiquitination. PMID 34199813
11. Ub:E1 (UBA1 substrate) (complex) up-regulates the activity of UBE2E2 by ubiquitination. PMID 34199813
12. Ub:E1 (UBA1 substrate) (complex) up-regulates the activity of UBE2E3 by ubiquitination. PMID 34199813
13. Ub:E1 (UBA1 substrate) (complex) up-regulates the activity of UBE2G1 by ubiquitination. PMID 34199813
14. Ub:E1 (UBA1 substrate) (complex) up-regulates the activity of UBE2G2 by ubiquitination. PMID 34199813
15. Ub:E1 (UBA1 substrate) (complex) up-regulates the activity of UBE2H by ubiquitination. PMID 34199813
16. Ub:E1 (UBA1 substrate) (complex) up-regulates the activity of UBE2I by ubiquitination. PMID 34199813
17. Ub:E1 (UBA1 substrate) (complex) up-regulates the activity of UBE2J1 by ubiquitination. PMID 34199813
18. Ub:E1 (UBA1 substrate) (complex) up-regulates the activity of UBE2J2 by ubiquitination. PMID 34199813
19. Ub:E1 (UBA1 substrate) (complex) up-regulates the activity of UBE2K by ubiquitination. PMID 34199813
20. Ub:E1 (UBA1 substrate) (complex) up-regulates the activity of UBE2L3 by ubiquitination. PMID 34199813
21. Ub:E1 (UBA1 substrate) (complex) up-regulates the activity of UBE2L5 by ubiquitination. PMID 34199813
22. Ub:E1 (UBA1 substrate) (complex) up-regulates the activity of UBE2L6 by ubiquitination. PMID 34199813
23. Ub:E1 (UBA1 substrate) (complex) up-regulates the activity of UBE2M by ubiquitination. PMID 34199813
24. Ub:E1 (UBA1 substrate) (complex) up-regulates the activity of UBE2N by ubiquitination. PMID 34199813
25. Ub:E1 (UBA1 substrate) (complex) up-regulates the activity of UBE2NL by ubiquitination. PMID 34199813
26. Ub:E1 (UBA1 substrate) (complex) up-regulates the activity of UBE2Q1 by ubiquitination. PMID 34199813
27. Ub:E1 (UBA1 substrate) (complex) up-regulates the activity of UBE2Q2 by ubiquitination. PMID 34199813
28. Ub:E1 (UBA1 substrate) (complex) up-regulates the activity of UBE2R2 by ubiquitination. PMID 34199813
29. Ub:E1 (UBA1 substrate) (complex) up-regulates the activity of UBE2S by ubiquitination. PMID 34199813
30. Ub:E1 (UBA1 substrate) (complex) up-regulates the activity of UBE2T by ubiquitination. PMID 34199813
31. Ub:E1 (UBA1 substrate) (complex) up-regulates the activity of UBE2U by ubiquitination. PMID 34199813
32. Ub:E1 (UBA1 substrate) (complex) up-regulates the activity of UBE2V1 by ubiquitination. PMID 34199813
33. Ub:E1 (UBA1 substrate) (complex) up-regulates the activity of UBE2V2 by ubiquitination. PMID 34199813
34. Ub:E1 (UBA1 substrate) (complex) up-regulates the activity of UBE2W by ubiquitination. PMID 34199813
35. Ub:E1 (UBA1 substrate) (complex) up-regulates the activity of UBE2Z by ubiquitination. PMID 34199813